homoserine O-succinyltransferase
EC 2.3.1.46
Class: Transferases > Acyltransferases > Transferring groups other than aminoacyl groups
Systematic name: succinyl-CoA:L-homoserine O-succinyltransferase
Also called: homoserine O-transsuccinylase (ambiguous); homoserine succinyltransferase

Reaction
succinyl-CoA + L-homoserine = CoA + O-succinyl-L-homoserine

Reactions in KEGG
Succinyl-CoA + L-Homoserine <=> CoA + O-Succinyl-L-homoserine (R01777)

Substrates
succinyl-CoA; L-homoserine

Products
CoA; O-succinyl-L-homoserine

Pathways
Cysteine and methionine metabolism (map00270)
Sulfur metabolism (map00920)
Metabolic pathways (map01100)
Biosynthesis of secondary metabolites (map01110)
Microbial metabolism in diverse environments (map01120)

Orthologs
homoserine O-succinyltransferase/O-acetyltransferase (metA, K00651): E. coli metA
homoserine O-acetyltransferase/O-succinyltransferase (metX, K00641): budding yeast MET2

History
EC 2.3.1.46 created 1976

References
ROWBURY RJ and WOODS DD. O-SUCCINYLHOMOSERINE AS AN INTERMEDIATE IN THE SYNTHESIS OF CYSTATHIONINE BY ESCHERICHIA COLI. J Gen Microbiol 36:341-58 (1964) PMID:14217349
